Pathway: tricarboxylic acid cycle
Organism: Chlamydia caviae (strain ATCC VR-813 / DSM 19441 / 03DC25 / GPIC) (Chlamydophila caviae)

Class: Carbohydrate metabolism

Sub-pathway: (S)-malate from fumarate
Step 1 of 1: Fumarate hydratase class II, gene fumC (CCA_00748), UniProt Q822D5, EC 4.2.1.2
  (S)-malate = fumarate + H2O [RHEA:12460]
  Location: Cytoplasm
  Evidence for the pathway: by sequence model

Sub-pathway: succinate from succinyl-CoA (ligase route)
Step 1 of 1: Succinate--CoA ligase [ADP-forming] subunit beta, gene sucC (CCA_00784), UniProt Q822A1, EC 6.2.1.5
  succinyl-CoA + ADP + phosphate => succinate + ATP + CoA [RHEA:17661]
  succinyl-CoA + GDP + phosphate => GTP + succinate + CoA [RHEA:22120]
  Cofactors: Mg(2+)
  Function: Succinyl-CoA synthetase functions in the citric acid cycle (TCA), coupling the hydrolysis of succinyl-CoA to the synthesis of either ATP or GTP and thus represents the only step of substrate-level phosphorylation in the TCA. The beta subunit provides nucleotide specificity of the enzyme and binds the substrate succinate, while the binding sites for coenzyme A and phosphate are found in the alpha subunit.
  Evidence for the pathway: by sequence model
